Pathway figure: Schematic representation of interacting fatty acid metabolic pathways in wild-type, D1, and D1o3-3 leaves
Paper: In Vivo Packaging of Triacylglycerols Enhances Arabidopsis Leaf Biomass and Energy Density. Somrutai Winichayakul, et al. Plant Physiol. 2013 Jun;162(2):626-639. PMC3668058, F6
Text mining of the figure suggests these Homo sapiens genes: DGAT1, LPA, PC

Caption: Schematic representation of interacting fatty acid metabolic pathways in wild-type, D1, and D1o3-3 leaves. It is anticipated that the generation and maintenance of thylakoid membranes in all leaves would require approximately the same degree of de novo fatty acid biosynthesis (blue pathway) and glycerolipid biosynthesis (purple pathway). The overexpression of DGAT (solid orange arrow) in D1 leads to the synthesis of and the formation (dashed orange arrow). However, in the absence of a suitably modified oleosin (D1 leaves), the are unprotected from endogenous lipases, which results in the release of fatty acids (green arrow) into the cytoplasm, which are then normally degraded by β-oxidation in the peroxisome (black pathway). The overexpression of DGAT, however, creates an ongoing demand for elevated fatty acids in the . While these fatty acids would have originally been sourced from de novo biosynthesis, due to the lipase activity, they could now come from the -released cytoplasmic pool (olive long dashed arrow). This creates a futile cycle of biosynthesis/hydrolysis and reduces the quantity of additional de novo fatty acids required for biosynthesis in D1 leaves. In contrast, the coexpression of DGAT and Cys-oleosin in D1o3-3 leaves leads to the formation of stable (dark red arrow), which prevent the exposure of the core to endogenous lipases. Combined with the continual expression of DGAT, this creates a sustained demand for fatty acids that elevates de novo biosynthesis (blue pathway). In turn, this results in an increase in the recycling of CO2 from pyruvate within the chloroplast (bright red short dashed arrow). The consequence of this is an increase in the rate of CO2 assimilation. It should be noted that since Arabidopsis plastids appear to lack enolase, which converts 2-phosphoglyceric acid to phosphoenolpyruvate (PEP; ), we have included a number of potential transporters (brown arrows), including the PEP/phosphate translocator (), to allow the model to utilize the cytosolic glycolysis pathway (light blue pathway) to convert 2-phosphoglyceric acid to PEP. This includes a potential pyruvate cytosol-plastid transportation step (shown by the question mark), as reviewed by . Ac-CoA, Acetyl-coenzyme A; Ch, chloroplast; DGDG, digalacto diglyceride; FA-CoA, fatty acid-coenzyme A; G3P, glycerol-3-phosphate; LPA, lysophosphatidic acid; MGDG, monogalacto diglyceride; PA, phosphatidic acid; PC, phosphatidylcholine; 2-PGA, 2-phosphoglyceric acid; 3-PGA, 3-phosphoglyceric acid; PL, phospholipid; Px, peroxisome; Pyr, pyruvate; Ru-1,5-P2, ribulose-5-phosphate; SL, sphingolipid.
